# BglR - Vibrionales

Organism: Vibrionales
Source: RegPrecise 3
Regulator type: Transcription factor
Regulation mode: repressor
Genomes: Vibrio vulnificus CMCP6 (7 genes); Vibrio splendidus LGP32 (8 genes); Vibrio harveyi ATCC BAA-1116 (8 genes)
Most common sites: AAATGAAACCGATTTCAAAT, GCATGAAAGCGGTTTCGAAA, AAATGAAAGCGATTTCAAGC, ATCTGTAAGCGCTTTCATGA, TTTTGTAAGCGGTTACAAGC, AAATGAAAGCGATTTCAAAT

Regulated gene orthologs, most conserved first:
- bglP (Predicted porin for beta-glucosides): 3 of 3 genomes (VV21281, VS_II1393, VIBHAR_06946)
- bglR (Transcriptional regulator for beta-glucoside utilization, LacI family): 3 of 3 genomes (VV21282, VS_II1392, VIBHAR_06943)
- bglE (Predicted beta-glucoside ABC transporter, periplasmic component): 3 of 3 genomes (VV21283, VS_II1391, VIBHAR_06942)
- bglF (Predicted beta-glucoside ABC transporter, permease component): 3 of 3 genomes (VV21284, VS_II1390, VIBHAR_06940)
- bglG (Predicted beta-glucoside ABC transporter, permease component): 3 of 3 genomes (VV21286, VS_II1389, VIBHAR_06939)
- bglB (Beta-glucosidase (EC 3.2.1.21)): 3 of 3 genomes (VV21287, VS_II1388, VIBHAR_06938)
- bglK (Predicted beta-glucoside ABC transporter, ATP-binding protein): 3 of 3 genomes (VV21288, VS_II1387, VIBHAR_06937)
- VS_II1386 (Cellodextrin-phosphorylase (EC 2.4.1.49)): 1 of 3 genomes (VS_II1386)

Biological process: Beta-glucosides utilization
Effector: Beta-glucoside
Regulator family: LacI
